ic_1306: Transport, Inner Membrane (part 2 of 2)
Organism: Escherichia coli CFT073
326 reactions and 231 genes.

171. Maltotetraose transport via ABC system (periplasm) (MALTTTRabcpp), EC 3.6.3
   ATP [cytosol] + H2O [cytosol] + Maltotetraose [periplasm] → ADP [cytosol] + H+ [cytosol] + Maltotetraose [cytosol] + Phosphate [cytosol]
   Genes: C_RS23700 and malF and malG and C_RS23710

172. Maltose transport via ABC system (periplasm) (MALTabcpp), EC 3.6.3.19
   ATP [cytosol] + H2O [cytosol] + Maltose [periplasm] → ADP [cytosol] + H+ [cytosol] + Maltose [cytosol] + Phosphate [cytosol]
   Genes: C_RS23700 and malF and malG and C_RS23710

173. L-isoleucine transport via ABC system (periplasm) (ILEabcpp)
   ATP [cytosol] + H2O [cytosol] + L-Isoleucine [periplasm] → ADP [cytosol] + H+ [cytosol] + L-Isoleucine [cytosol] + Phosphate [cytosol]
   Genes: livF and C_RS20090 and C_RS20100 and C_RS20120 and C_RS20095

174. L-isoleucine reversible transport via proton symport (periplasm) (ILEt2rpp)
   H+ [periplasm] + L-Isoleucine [periplasm] ⇌ H+ [cytosol] + L-Isoleucine [cytosol]
   Genes: C_RS02355

175. D-mannose transport via PEP:Pyr PTS (periplasm) (MANptspp)
   D-Mannose [periplasm] + Phosphoenolpyruvate [cytosol] → D-Mannose 6-phosphate [cytosol] + Pyruvate [cytosol]
   Genes: C_RS10520 and C_RS10525 and C_RS10530 and C_RS14015 and C_RS14020

176. Melibiose transport in via antiport (periplasm) (MELIBt3ipp)
   H+ [periplasm] + Melibiose [cytosol] → H+ [cytosol] + Melibiose [periplasm]
   Genes: C_RS09170

177. KDO(2)-lipid IV A transport via ABC system (periplasm) (K2L4Aabcpp)
   ATP [cytosol] + H2O [cytosol] + KDO(2)-lipid IV(A) [cytosol] → ADP [cytosol] + H+ [cytosol] + KDO(2)-lipid IV(A) [periplasm] + Phosphate [cytosol]
   Genes: C_RS04965

178. Mannose-6-phosphate transport via phosphate antiport (periplasm) (MAN6Pt6_2pp)
   D-Mannose 6-phosphate [periplasm] + 2 Phosphate [cytosol] → D-Mannose 6-phosphate [cytosol] + 2 Phosphate [periplasm]
   Genes: C_RS21635

179. Maltose transport via PEP:Pyr PTS (periplasm) (MALTptspp)
   Maltose [periplasm] + Phosphoenolpyruvate [cytosol] → Maltose 6'-phosphate [cytosol] + Pyruvate [cytosol]
   Genes: C_RS14025 and C_RS09495 and C_RS14015 and C_RS14020

180. L-Lyxose transport via proton symport (periplasm) (LYXt2pp)
   H+ [periplasm] + L-Lyxose [periplasm] → H+ [cytosol] + L-Lyxose [cytosol]
   Genes: C_RS22960

181. Manganese (Mn+2) transport in via proton symport (periplasm) (MNt2pp)
   H+ [periplasm] + Manganese [periplasm] → H+ [cytosol] + Manganese [cytosol]
   Genes: C_RS13895

182. L-methionine transport via ABC system (periplasm) (METabcpp)
   ATP [cytosol] + H2O [cytosol] + L-Methionine [periplasm] → ADP [cytosol] + H+ [cytosol] + L-Methionine [cytosol] + Phosphate [cytosol]
   Genes: C_RS01105 and C_RS01110 and metQ

183. D-methionine transport via ABC system (periplasm) (METDabcpp)
   ATP [cytosol] + H2O [cytosol] + D-Methionine [periplasm] → ADP [cytosol] + H+ [cytosol] + D-Methionine [cytosol] + Phosphate [cytosol]
   Genes: C_RS01105 and C_RS01110 and metQ

184. Nicotinic acid uptake (periplasm) (NACtpp)
   Nicotinate [periplasm] → Nicotinate [cytosol]

185. NMN transport via NMN glycohydrolase (periplasm) (NMNt7pp), EC 3.2.2.14
   H2O [cytosol] + NMN [periplasm] → H+ [cytosol] + Nicotinamide [cytosol] + Alpha-D-Ribose 5-phosphate [cytosol]

186. Mannitol transport via PEP:Pyr PTS (periplasm) (MNLptspp)
   D-Mannitol [periplasm] + Phosphoenolpyruvate [cytosol] → D-Mannitol 1-phosphate [cytosol] + Pyruvate [cytosol]
   Genes: C_RS20865 and C_RS14015 and C_RS14020

187. NMN permease (periplasm) (NMNPtpp)
   NMN [periplasm] → NMN [cytosol]
   Genes: C_RS03910

188. Methanesulfonate transport via ABC system (periplasm) (MSO3abcpp)
   ATP [cytosol] + H2O [cytosol] + Methanesulfonate [periplasm] → ADP [cytosol] + H+ [cytosol] + Methanesulfonate [cytosol] + Phosphate [cytosol]
   Genes: C_RS05080 and C_RS05065 and ssuC

189. Phenylacetaldehyde reversible transport via proton symport (periplasm) (PACALDt2rpp)
   H+ [periplasm] + Phenylacetaldehyde [periplasm] ⇌ H+ [cytosol] + Phenylacetaldehyde [cytosol]

190. Orotate transport via proton symport (2 H) (periplasm) (OROTt2_2pp)
   2 H+ [periplasm] + Orotate [periplasm] → 2 H+ [cytosol] + Orotate [cytosol]
   Genes: C_RS20510

191. Phosphatidate transport via ABC system (n-C12:0, periplasm) (PA120abcpp)
   ATP [cytosol] + H2O [cytosol] + 1,2-didodecanoyl-sn-glycerol 3-phosphate [cytosol] → ADP [cytosol] + H+ [cytosol] + 1,2-didodecanoyl-sn-glycerol 3-phosphate [periplasm] + Phosphate [cytosol]
   Genes: C_RS04965

192. Phosphatidate transport via ABC system (n-C14:0, periplasm) (PA140abcpp)
   ATP [cytosol] + H2O [cytosol] + 1,2-ditetradecanoyl-sn-glycerol 3-phosphate [cytosol] → ADP [cytosol] + H+ [cytosol] + 1,2-ditetradecanoyl-sn-glycerol 3-phosphate [periplasm] + Phosphate [cytosol]
   Genes: C_RS04965

193. Phosphatidate transport via ABC system (n-C14:1, periplasm) (PA141abcpp)
   ATP [cytosol] + H2O [cytosol] + 1,2-ditetradec-7-enoyl-sn-glycerol 3-phosphate [cytosol] → ADP [cytosol] + H+ [cytosol] + 1,2-ditetradec-7-enoyl-sn-glycerol 3-phosphate [periplasm] + Phosphate [cytosol]
   Genes: C_RS04965

194. Phosphatidate transport via ABC system (n-C16:0, periplasm) (PA160abcpp)
   ATP [cytosol] + H2O [cytosol] + 1,2-dihexadecanoyl-sn-glycerol 3-phosphate [cytosol] → ADP [cytosol] + H+ [cytosol] + 1,2-dihexadecanoyl-sn-glycerol 3-phosphate [periplasm] + Phosphate [cytosol]
   Genes: C_RS04965

195. Phosphatidate transport via ABC system (n-C16:1, periplasm) (PA161abcpp)
   ATP [cytosol] + H2O [cytosol] + 1,2-dihexadec-9-enoyl-sn-glycerol 3-phosphate [cytosol] → ADP [cytosol] + H+ [cytosol] + 1,2-dihexadec-9-enoyl-sn-glycerol 3-phosphate [periplasm] + Phosphate [cytosol]
   Genes: C_RS04965

196. Phosphatidate transport via ABC system (n-C18:0, periplasm) (PA180abcpp)
   ATP [cytosol] + H2O [cytosol] + 1,2-dioctadecanoyl-sn-glycerol 3-phosphate [cytosol] → ADP [cytosol] + H+ [cytosol] + 1,2-dioctadecanoyl-sn-glycerol 3-phosphate [periplasm] + Phosphate [cytosol]
   Genes: C_RS04965

197. Phosphatidate transport via ABC system (n-C18:1, periplasm) (PA181abcpp)
   ATP [cytosol] + H2O [cytosol] + 1,2-dioctadec-11-enoyl-sn-glycerol 3-phosphate [cytosol] → ADP [cytosol] + H+ [cytosol] + 1,2-dioctadec-11-enoyl-sn-glycerol 3-phosphate [periplasm] + Phosphate [cytosol]
   Genes: C_RS04965

198. Phosphatidylglycerol transport via ABC system (n-C12:0, periplasm) (PG120abcpp)
   ATP [cytosol] + H2O [cytosol] + Phosphatidylglycerol (didodecanoyl, n-C12:0) [cytosol] → ADP [cytosol] + H+ [cytosol] + Phosphatidylglycerol (didodecanoyl, n-C12:0) [periplasm] + Phosphate [cytosol]
   Genes: C_RS04965

199. Phosphatidylglycerol transport via ABC system (n-C14:0, periplasm) (PG140abcpp)
   ATP [cytosol] + H2O [cytosol] + Phosphatidylglycerol (ditetradecanoyl, n-C14:0) [cytosol] → ADP [cytosol] + H+ [cytosol] + Phosphatidylglycerol (ditetradecanoyl, n-C14:0) [periplasm] + Phosphate [cytosol]
   Genes: C_RS04965

200. Phosphatidylglycerol transport via ABC system (n-C14:1, periplasm) (PG141abcpp)
   ATP [cytosol] + H2O [cytosol] + Phosphatidylglycerol (ditetradec-7-enoyl, n-C14:1) [cytosol] → ADP [cytosol] + H+ [cytosol] + Phosphatidylglycerol (ditetradec-7-enoyl, n-C14:1) [periplasm] + Phosphate [cytosol]
   Genes: C_RS04965

201. Phosphatidylglycerol transport via ABC system (n-C16:0, periplasm) (PG160abcpp)
   ATP [cytosol] + H2O [cytosol] + Phosphatidylglycerol (dihexadecanoyl, n-C16:0) [cytosol] → ADP [cytosol] + H+ [cytosol] + Phosphatidylglycerol (dihexadecanoyl, n-C16:0) [periplasm] + Phosphate [cytosol]
   Genes: C_RS04965

202. Indole transport via proton symport, reversible (periplasm) (INDOLEt2rpp)
   H+ [periplasm] + Indole [periplasm] ⇌ H+ [cytosol] + Indole [cytosol]
   Genes: C_RS18575

203. Na+/myo-inositol symporter (periplasm) (INOSTt4pp)
   Myo-Inositol [periplasm] + Sodium [periplasm] → Myo-Inositol [cytosol] + Sodium [cytosol]
   Genes: C_RS21705

204. L-phenylalanine reversible transport via proton symport (periplasm) (PHEt2rpp)
   H+ [periplasm] + L-Phenylalanine [periplasm] ⇌ H+ [cytosol] + L-Phenylalanine [cytosol]
   Genes: C_RS08935 or C_RS00620 or C_RS03065

205. Propanal transport via channel (periplasm) (PPALtpp)
   Propanal [cytosol] ⇌ Propanal [periplasm]

206. Protoheme transport via ABC system (periplasm) (PHEMEabcpp), EC 3.6.3.41
   ATP [cytosol] + H2O [cytosol] + Protoheme [cytosol] → ADP [cytosol] + H+ [cytosol] + Protoheme [periplasm] + Phosphate [cytosol]
   Genes: C_RS13000 and C_RS12995 and C_RS12990 and C_RS12985 and C_RS12980

207. Pyridoxamine import (PYDAMtpp)
   Pyridoxamine [periplasm] → Pyridoxamine [cytosol]

208. L-Prolinylglycine (Pro-Gly) transport via ABC system (periplasm) (PROGLYabcpp)
   ATP [cytosol] + H2O [cytosol] + L-Prolinylglycine [periplasm] → ADP [cytosol] + H+ [cytosol] + Phosphate [cytosol] + L-Prolinylglycine [cytosol]
   Genes: C_RS20610 and C_RS20600 and C_RS20595 and C_RS20590 and C_RS20585

209. L-proline reversible transport via proton symport (periplasm) (PROt2rpp)
   H+ [periplasm] + L-Proline [periplasm] ⇌ H+ [cytosol] + L-Proline [cytosol]
   Genes: C_RS24200

210. L-proline transport via ABC system (periplasm) (PROabcpp)
   ATP [cytosol] + H2O [cytosol] + L-Proline [periplasm] → ADP [cytosol] + H+ [cytosol] + Phosphate [cytosol] + L-Proline [cytosol]
   Genes: C_RS15350 and C_RS15355 and C_RS15360

211. Pyridoxine import (PYDXNtpp)
   Pyridoxine [periplasm] → Pyridoxine [cytosol]

212. Pantothenate sodium symporter (periplasm) (PNTOt4pp)
   Sodium [periplasm] + (R)-Pantothenate [periplasm] → Sodium [cytosol] + (R)-Pantothenate [cytosol]
   Genes: C_RS19070

213. Na+/Proline-L symporter (periplasm) (PROt4pp)
   Sodium [periplasm] + L-Proline [periplasm] → Sodium [cytosol] + L-Proline [cytosol]
   Genes: C_RS05425

214. Pyridoxal import (PYDXtpp)
   Pyridoxal [periplasm] → Pyridoxal [cytosol]

215. Na+/Propionate symporter (periplasm) (PPAt4pp)
   Sodium [periplasm] + Propionate (n-C3:0) [periplasm] → Sodium [cytosol] + Propionate (n-C3:0) [cytosol]
   Genes: C_RS05425

216. Quinate transport (periplasm) (QUIN2tpp)
   Quinate [periplasm] ⇌ Quinate [cytosol]

217. 3-phenylpropionate transport via proton symport, reversible (periplasm) (PPPNt2rpp)
   H+ [periplasm] + Phenylpropanoate [periplasm] ⇌ H+ [cytosol] + Phenylpropanoate [cytosol]
   Genes: C_RS14535

218. D-sorbitol transport via PEP:Pyr PTS (periplasm) (SBTptspp)
   Phosphoenolpyruvate [cytosol] + D-Sorbitol [periplasm] → Pyruvate [cytosol] + D-Sorbitol 6-phosphate [cytosol]
   Genes: C_RS14015 and C_RS14020 and srlA and C_RS15500 and srlE

219. D-ribose transport via ABC system (periplasm) (RIBabcpp), EC 3.6.3.17
   ATP [cytosol] + H2O [cytosol] + D-Ribose [periplasm] → ADP [cytosol] + H+ [cytosol] + Phosphate [cytosol] + D-Ribose [cytosol]
   Genes: (C_RS25160 and C_RS25145 and C_RS25150 and C_RS25155) or (C_RS22045 and C_RS22055 and C_RS22050 and C_RS22040) or (C_RS24085 and C_RS24090 and C_RS24080)

220. Thymine transport out via proton antiport (periplasm) (THYMt3pp)
   H+ [periplasm] + Thymine [cytosol] → H+ [cytosol] + Thymine [periplasm]

221. L-serine reversible transport via proton symport (periplasm) (SERt2rpp)
   H+ [periplasm] + L-Serine [periplasm] ⇌ H+ [cytosol] + L-Serine [cytosol]
   Genes: C_RS15960 or C_RS18385

222. Thymidine transport in via proton symport (periplasm) (THMDt2pp_copy1)
   H+ [periplasm] + Thymidine [periplasm] → H+ [cytosol] + Thymidine [cytosol]
   Genes: C_RS13900 or C_RS16865

223. Thymidine transport in via proton symport (periplasm) (THMDt2pp_copy2)
   H+ [periplasm] + Thymidine [periplasm] ⇌ H+ [cytosol] + Thymidine [cytosol]
   Genes: C_RS13965

224. Sulfoacetate transport via ABC system (periplasm) (SULFACabcpp)
   ATP [cytosol] + H2O [cytosol] + Sulfoacetate [periplasm] → ADP [cytosol] + H+ [cytosol] + Phosphate [cytosol] + Sulfoacetate [cytosol]
   Genes: C_RS05080 and C_RS05065 and ssuC

225. Sucrose transport via PEP:Pyr  (periplasm) (SUCptspp)
   Phosphoenolpyruvate [cytosol] + Sucrose [periplasm] → Pyruvate [cytosol] + Sucrose 6-phosphate [cytosol]
   Genes: C_RS14025 and C_RS14075 and C_RS14015 and C_RS14020

226. D-tartrate transport via proton symport (3 H) (periplasm) (TARTt2_3pp)
   3 H+ [periplasm] + D-tartrate [periplasm] → 3 H+ [cytosol] + D-tartrate [cytosol]
   Genes: C_RS24265

227. Thiol:disulfide reductase (DsbC) (TDSR1)
   Protein disulfide isomerase II (oxidized) [periplasm] + Fused thiol:disulfide interchange protein (reduced) [cytosol] → Protein disulfide isomerase II (reduced) [periplasm] + Fused thiol:disulfide interchange protein (oxidized) [cytosol]
   Genes: C_RS16500 and C_RS24660

228. L-serine via sodium symport (periplasm) (SERt4pp)
   Sodium [periplasm] + L-Serine [periplasm] → Sodium [cytosol] + L-Serine [cytosol]
   Genes: C_RS18265

229. Taurine transport via ABC system (periplasm) (TAURabcpp), EC 3.6.3.36
   ATP [cytosol] + H2O [cytosol] + Taurine [periplasm] → ADP [cytosol] + H+ [cytosol] + Phosphate [cytosol] + Taurine [cytosol]
   Genes: C_RS02190 and tauB and C_RS02200

230. Thiol:disulfide reductase (DsbG) (TDSR2)
   Fused thiol:disulfide interchange protein (reduced) [cytosol] + Periplasmic disulfide isomerase/thiol-disulphide oxidase (oxidized) [periplasm] → Fused thiol:disulfide interchange protein (oxidized) [cytosol] + Periplasmic disulfide isomerase/thiol-disulphide oxidase (reduced) [periplasm]
   Genes: C_RS24660 and C_RS03230

231. Thiamine transport via ABC system (periplasm) (THMabcpp)
   ATP [cytosol] + H2O [cytosol] + Thiamin [periplasm] → ADP [cytosol] + H+ [cytosol] + Phosphate [cytosol] + Thiamin [cytosol]
   Genes: C_RS00385 and thiP and thiQ

232. Shikimate transport in via proton symport (periplasm) (SKMt2pp)
   H+ [periplasm] + Shikimate [periplasm] → H+ [cytosol] + Shikimate [cytosol]
   Genes: C_RS11570

233. Trehalose transport via PEP:Pyr PTS (periplasm) (TREptspp), EC 2.7.1.69
   Phosphoenolpyruvate [cytosol] + Trehalose [periplasm] → Pyruvate [cytosol] + Alpha,alpha'-Trehalose 6-phosphate [cytosol]
   Genes: C_RS14025 and C_RS14015 and C_RS14020 and C_RS25210

234. Xanthine reversible transport (periplasm) (XANtpp)
   Xanthine [periplasm] ⇌ Xanthine [cytosol]

235. L-rhamnose transport via proton symport (periplasm) (RMNtpp)
   H+ [periplasm] + L-Rhamnose [periplasm] → H+ [cytosol] + L-Rhamnose [cytosol]
   Genes: C_RS22960

236. L-tyrosine reversible transport via proton symport (periplasm) (TYRt2rpp)
   H+ [periplasm] + L-Tyrosine [periplasm] ⇌ H+ [cytosol] + L-Tyrosine [cytosol]
   Genes: C_RS08935 or C_RS10990 or C_RS00620 or C_RS03065

237. L-tryptophan reversible transport via proton symport (periplasm) (TRPt2rpp)
   H+ [periplasm] + L-Tryptophan [periplasm] ⇌ H+ [cytosol] + L-Tryptophan [cytosol]
   Genes: C_RS18575 or C_RS21850 or C_RS08935 or C_RS00620

238. Putrescine transport in via proton symport (PTRCt2pp)
   H+ [periplasm] + Putrescine [periplasm] → H+ [cytosol] + Putrescine [cytosol]
   Genes: puuP or C_RS03650

239. Putrescine/ornithine antiporter (periplasm) (PTRCORNt7pp)
   Ornithine [cytosol] + Putrescine [periplasm] ⇌ Ornithine [periplasm] + Putrescine [cytosol]
   Genes: C_RS03650

240. Arginine/ornithine antiporter (periplasm) (ARGORNt7pp)
   L-Arginine [periplasm] + Ornithine [cytosol] ⇌ L-Arginine [cytosol] + Ornithine [periplasm]
   Genes: C_RS09415

241. Arginine/agmatine antiport (periplasm) (ARGAGMt7pp)
   Agmatine [cytosol] + L-Arginine [periplasm] ⇌ Agmatine [periplasm] + L-Arginine [cytosol]
   Genes: C_RS24225

242. L-arginine transport out via proton antiport (cytoplasm to periplasm) (ARGt3pp)
   L-Arginine [cytosol] + H+ [periplasm] → L-Arginine [periplasm] + H+ [cytosol]
   Genes: C_RS16625

243. L-arginine transport via ABC system (periplasm) (ARGabcpp), EC 3.6.3.21
   L-Arginine [periplasm] + ATP [cytosol] + H2O [cytosol] → ADP [cytosol] + L-Arginine [cytosol] + H+ [cytosol] + Phosphate [cytosol]
   Genes: (argT and C_RS13520 and C_RS13515 and C_RS13525) or (C_RS04715 and C_RS04700 and artM and C_RS04720 and C_RS04710)

244. Ornithine transport via ABC system (periplasm) (ORNabcpp), EC 3.6.3.21
   ATP [cytosol] + H2O [cytosol] + Ornithine [periplasm] → ADP [cytosol] + H+ [cytosol] + Ornithine [cytosol] + Phosphate [cytosol]
   Genes: argT and C_RS13520 and C_RS13515 and C_RS13525

245. Uridine transport in via proton symport (periplasm) (URIt2pp_copy1)
   H+ [periplasm] + Uridine [periplasm] → H+ [cytosol] + Uridine [cytosol]
   Genes: C_RS13900 or C_RS16865

246. Uridine transport in via proton symport (periplasm) (URIt2pp_copy2)
   H+ [periplasm] + Uridine [periplasm] ⇌ H+ [cytosol] + Uridine [cytosol]
   Genes: C_RS13965

247. Putrescine transport via ABC system (periplasm) (PTRCabcpp), EC 3.6.3.31
   ATP [cytosol] + H2O [cytosol] + Putrescine [periplasm] → ADP [cytosol] + H+ [cytosol] + Phosphate [cytosol] + Putrescine [cytosol]
   Genes: (C_RS04670 and potG and C_RS04680 and C_RS04685) or (C_RS06915 and C_RS06910 and C_RS06555 and C_RS06550) or (C_RS08750 and C_RS08755 and C_RS08760 and C_RS08765)

248. Xanthosine transport via proton symport (periplasm) (XTSNt2rpp)
   H+ [periplasm] + Xanthosine [periplasm] ⇌ H+ [cytosol] + Xanthosine [cytosol]
   Genes: C_RS13965

249. Urea transport via facilitate diffusion (periplasm) (UREAtpp)
   Urea [periplasm] ⇌ Urea [cytosol]
   Genes: C_RS23060

250. L-valine transport via ABC system (periplasm) (VALabcpp)
   ATP [cytosol] + H2O [cytosol] + L-Valine [periplasm] → ADP [cytosol] + H+ [cytosol] + Phosphate [cytosol] + L-Valine [cytosol]
   Genes: livF and C_RS20090 and C_RS20100 and C_RS20120 and C_RS20095

251. L-valine reversible transport via proton symport (periplasm) (VALt2rpp)
   H+ [periplasm] + L-Valine [periplasm] ⇌ H+ [cytosol] + L-Valine [cytosol]
   Genes: C_RS02355 or (C_RS15375 and C_RS15370)

252. Uracil transport in via proton symport (periplasm) (URAt2pp_copy1)
   H+ [periplasm] + Uracil [periplasm] → H+ [cytosol] + Uracil [cytosol]
   Genes: C_RS14320

253. Uracil transport in via proton symport (periplasm) (URAt2pp_copy2)
   H+ [periplasm] + Uracil [periplasm] ⇌ H+ [cytosol] + Uracil [cytosol]
   Genes: C_RS05375

254. Xanthine transport in via proton symport (periplasm) (XANt2pp)
   H+ [periplasm] + Xanthine [periplasm] → H+ [cytosol] + Xanthine [cytosol]
   Genes: C_RS21140 or C_RS16435

255. L-xylulose transport in via proton symport (periplasm) (XYLUt2pp)
   H+ [periplasm] + L-Xylulose [periplasm] → H+ [cytosol] + L-Xylulose [cytosol]
   Genes: C_RS20790 and C_RS20795 and C_RS20800

256. D-xylose transport via ABC system (periplasm) (XYLabcpp)
   ATP [cytosol] + H2O [cytosol] + D-Xylose [periplasm] → ADP [cytosol] + H+ [cytosol] + Phosphate [cytosol] + D-Xylose [cytosol]
   Genes: C_RS20725 and C_RS20730 and C_RS20735

257. 1-deoxy-d-xyluose transport (DXYLUDtpp)
   1-deoxy-D-xylulose [periplasm] + H+ [periplasm] → 1-deoxy-D-xylulose [cytosol] + H+ [cytosol]

258. 4-hydroxy-L-threonine transport (4HTHRtrpp)
   4-Hydroxy-L-threonine [periplasm] + H+ [periplasm] ⇌ 4-Hydroxy-L-threonine [cytosol] + H+ [cytosol]
   Genes: C_RS18385

259. Phosphatidylethanolamine transport via ABC system (n-C14:0, periplasm) (PE140abcpp)
   ATP [cytosol] + H2O [cytosol] + Phosphatidylethanolamine (ditetradecanoyl, n-C14:0) [cytosol] → ADP [cytosol] + H+ [cytosol] + Phosphatidylethanolamine (ditetradecanoyl, n-C14:0) [periplasm] + Phosphate [cytosol]
   Genes: C_RS04965

260. N-Acetyl-D-galactosamine transport via PEP:Pyr PTS  (periplasm) (ACGALptspp)
   N-Acetyl-D-galactosamine [periplasm] + Phosphoenolpyruvate [cytosol] → N Acetyl D galactosamine 6 phosphate [cytosol] + Pyruvate [cytosol]
   Genes: C_RS18450 and C_RS18455 and C_RS18460 and C_RS18465 and C_RS18470

261. Phosphatidylethanolamine transport via ABC system (n-C14:1, periplasm) (PE141abcpp)
   ATP [cytosol] + H2O [cytosol] + Phosphatidylethanolamine (ditetradec-7-enoyl, n-C14:1) [cytosol] → ADP [cytosol] + H+ [cytosol] + Phosphatidylethanolamine (ditetradec-7-enoyl, n-C14:1) [periplasm] + Phosphate [cytosol]
   Genes: C_RS04965

262. 2-Acyl-sn-glycero-3-phosphoethanolamine (n-C18:0) transporter via facilitated diffusion (periplasm) (2AGPE180tipp)
   2-Acyl-sn-glycero-3-phosphoethanolamine (n-C18:0) [periplasm] → 2-Acyl-sn-glycero-3-phosphoethanolamine (n-C18:0) [cytosol]
   Genes: C_RS16285

263. 2-Acyl-sn-glycero-3-phosphoethanolamine (n-C18:1) transporter via facilitated diffusion (periplasm) (2AGPE181tipp)
   2-Acyl-sn-glycero-3-phosphoethanolamine (n-C18:1) [periplasm] → 2-Acyl-sn-glycero-3-phosphoethanolamine (n-C18:1) [cytosol]
   Genes: C_RS16285

264. 2-Acyl-sn-glycero-3-phosphoglycerol (n-C12:0) transporter via facilitated diffusion (periplasm) (2AGPG120tipp)
   2-Acyl-sn-glycero-3-phosphoglycerol (n-C12:0) [periplasm] → 2-Acyl-sn-glycero-3-phosphoglycerol (n-C12:0) [cytosol]
   Genes: C_RS16285

265. 2-Acyl-sn-glycero-3-phosphoglycerol (n-C14:0) transporter via facilitated diffusion (periplasm) (2AGPG140tipp)
   2-Acyl-sn-glycero-3-phosphoglycerol (n-C14:0) [periplasm] → 2-Acyl-sn-glycero-3-phosphoglycerol (n-C14:0) [cytosol]
   Genes: C_RS16285

266. 2-Acyl-sn-glycero-3-phosphoglycerol (n-C14:1) transporter via facilitated diffusion (periplasm) (2AGPG141tipp)
   2-Acyl-sn-glycero-3-phosphoglycerol (n-C14:1) [periplasm] → 2-Acyl-sn-glycero-3-phosphoglycerol (n-C14:1) [cytosol]
   Genes: C_RS16285

267. 2-Acyl-sn-glycero-3-phosphoglycerol (n-C16:0) transporter via facilitated diffusion (periplasm) (2AGPG160tipp)
   2-Acyl-sn-glycero-3-phosphoglycerol (n-C16:0) [periplasm] → 2-Acyl-sn-glycero-3-phosphoglycerol (n-C16:0) [cytosol]
   Genes: C_RS16285

268. 2-Acyl-sn-glycero-3-phosphoglycerol (n-C16:1) transporter via facilitated diffusion (periplasm) (2AGPG161tipp)
   2-Acyl-sn-glycero-3-phosphoglycerol (n-C16:1) [periplasm] → 2-Acyl-sn-glycero-3-phosphoglycerol (n-C16:1) [cytosol]
   Genes: C_RS16285

269. 2-Acyl-sn-glycero-3-phosphoglycerol (n-C18:0) transporter via facilitated diffusion (periplasm) (2AGPG180tipp)
   2-Acyl-sn-glycero-3-phosphoglycerol (n-C18:0) [periplasm] → 2-Acyl-sn-glycero-3-phosphoglycerol (n-C18:0) [cytosol]
   Genes: C_RS16285

270. 2-Acyl-sn-glycero-3-phosphoglycerol (n-C18:1) transporter via facilitated diffusion (periplasm) (2AGPG181tipp)
   2-Acyl-sn-glycero-3-phosphoglycerol (n-C18:1) [periplasm] → 2-Acyl-sn-glycero-3-phosphoglycerol (n-C18:1) [cytosol]
   Genes: C_RS16285

271. Phosphatidylethanolamine transport via ABC system (n-C16:0, periplasm) (PE160abcpp)
   ATP [cytosol] + H2O [cytosol] + Phosphatidylethanolamine (dihexadecanoyl, n-C16:0) [cytosol] → ADP [cytosol] + H+ [cytosol] + Phosphatidylethanolamine (dihexadecanoyl, n-C16:0) [periplasm] + Phosphate [cytosol]
   Genes: C_RS04965

272. Phosphatidylethanolamine transport via ABC system (n-C16:1, periplasm) (PE161abcpp)
   ATP [cytosol] + H2O [cytosol] + Phosphatidylethanolamine (dihexadec-9enoyl, n-C16:1) [cytosol] → ADP [cytosol] + H+ [cytosol] + Phosphatidylethanolamine (dihexadec-9enoyl, n-C16:1) [periplasm] + Phosphate [cytosol]
   Genes: C_RS04965

273. Phosphatidylethanolamine transport via ABC system (n-C18:0, periplasm) (PE180abcpp)
   ATP [cytosol] + H2O [cytosol] + Phosphatidylethanolamine (dioctadecanoyl, n-C18:0) [cytosol] → ADP [cytosol] + H+ [cytosol] + Phosphatidylethanolamine (dioctadecanoyl, n-C18:0) [periplasm] + Phosphate [cytosol]
   Genes: C_RS04965

274. Phosphatidylglycerol transport via ABC system (n-C16:1, periplasm) (PG161abcpp)
   ATP [cytosol] + H2O [cytosol] + Phosphatidylglycerol (dihexadec-9-enoyl, n-C16:1) [cytosol] → ADP [cytosol] + H+ [cytosol] + Phosphatidylglycerol (dihexadec-9-enoyl, n-C16:1) [periplasm] + Phosphate [cytosol]
   Genes: C_RS04965

275. Phosphatidylethanolamine transport via ABC system (n-C18:1, periplasm) (PE181abcpp)
   ATP [cytosol] + H2O [cytosol] + Phosphatidylethanolamine (dioctadec-11-enoyl, n-C18:1) [cytosol] → ADP [cytosol] + H+ [cytosol] + Phosphatidylethanolamine (dioctadec-11-enoyl, n-C18:1) [periplasm] + Phosphate [cytosol]
   Genes: C_RS04965

276. Phosphatidylglycerol transport via ABC system (n-C18:0, periplasm) (PG180abcpp)
   ATP [cytosol] + H2O [cytosol] + Phosphatidylglycerol (dioctadecanoyl, n-C18:0) [cytosol] → ADP [cytosol] + H+ [cytosol] + Phosphatidylglycerol (dioctadecanoyl, n-C18:0) [periplasm] + Phosphate [cytosol]
   Genes: C_RS04965

277. Phosphatidylglycerol transport via ABC system (n-C18:1, periplasm) (PG181abcpp)
   ATP [cytosol] + H2O [cytosol] + Phosphatidylglycerol (dioctadec-11-enoyl, n-C18:1) [cytosol] → ADP [cytosol] + H+ [cytosol] + Phosphatidylglycerol (dioctadec-11-enoyl, n-C18:1) [periplasm] + Phosphate [cytosol]
   Genes: C_RS04965

278. Phosphatidylglycerophosphate transport via ABC system (n-C12:0, periplasm) (PGP120abcpp)
   ATP [cytosol] + H2O [cytosol] + Phosphatidylglycerophosphate (didodecanoyl, n-C12:0) [cytosol] → ADP [cytosol] + H+ [cytosol] + Phosphatidylglycerophosphate (didodecanoyl, n-C12:0) [periplasm] + Phosphate [cytosol]
   Genes: C_RS04965

279. Phosphatidylglycerophosphate transport via ABC system (n-C14:0, periplasm) (PGP140abcpp)
   ATP [cytosol] + H2O [cytosol] + Phosphatidylglycerophosphate (ditetradecanoyl, n-C14:0) [cytosol] → ADP [cytosol] + H+ [cytosol] + Phosphatidylglycerophosphate (ditetradecanoyl, n-C14:0) [periplasm] + Phosphate [cytosol]
   Genes: C_RS04965

280. Phosphatidylglycerophosphate transport via ABC system (n-C14:1, periplasm) (PGP141abcpp)
   ATP [cytosol] + H2O [cytosol] + Phosphatidylglycerophosphate (ditetradec-7-enoyl, n-C14:1) [cytosol] → ADP [cytosol] + H+ [cytosol] + Phosphatidylglycerophosphate (ditetradec-7-enoyl, n-C14:1) [periplasm] + Phosphate [cytosol]
   Genes: C_RS04965

281. Phosphatidylglycerophosphate transport via ABC system (n-C16:0, periplasm) (PGP160abcpp)
   ATP [cytosol] + H2O [cytosol] + Phosphatidylglycerophosphate (dihexadecanoyl, n-C16:0) [cytosol] → ADP [cytosol] + H+ [cytosol] + Phosphatidylglycerophosphate (dihexadecanoyl, n-C16:0) [periplasm] + Phosphate [cytosol]
   Genes: C_RS04965

282. Phosphatidylglycerophosphate transport via ABC system (n-C16:1, periplasm) (PGP161abcpp)
   ATP [cytosol] + H2O [cytosol] + Phosphatidylglycerophosphate (dihexadec-9-enoyl, n-C16:1) [cytosol] → ADP [cytosol] + H+ [cytosol] + Phosphatidylglycerophosphate (dihexadec-9-enoyl, n-C16:1) [periplasm] + Phosphate [cytosol]
   Genes: C_RS04965

283. Phosphatidylglycerophosphate transport via ABC system (n-C18:0, periplasm) (PGP180abcpp)
   ATP [cytosol] + H2O [cytosol] + Phosphatidylglycerophosphate (dioctadecanoyl, n-C18:0) [cytosol] → ADP [cytosol] + H+ [cytosol] + Phosphatidylglycerophosphate (dioctadecanoyl, n-C18:0) [periplasm] + Phosphate [cytosol]
   Genes: C_RS04965

284. Phosphatidylglycerophosphate transport via ABC system (n-C18:1, periplasm) (PGP181abcpp)
   ATP [cytosol] + H2O [cytosol] + Phosphatidylglycerophosphate (dioctadec-11-enoyl, n-C18:1) [cytosol] → ADP [cytosol] + H+ [cytosol] + Phosphatidylglycerophosphate (dioctadec-11-enoyl, n-C18:1) [periplasm] + Phosphate [cytosol]
   Genes: C_RS04965

285. Phosphatidylethanolamine transport via ABC system (n-C12:0, periplasm) (PE120abcpp)
   ATP [cytosol] + H2O [cytosol] + Phosphatidylethanolamine (didodecanoyl, n-C12:0) [cytosol] → ADP [cytosol] + H+ [cytosol] + Phosphatidylethanolamine (didodecanoyl, n-C12:0) [periplasm] + Phosphate [cytosol]
   Genes: C_RS04965

286. L-arabinose transport via proton symport (periplasm) (ARBt2rpp)
   L-Arabinose [periplasm] + H+ [periplasm] ⇌ L-Arabinose [cytosol] + H+ [cytosol]
   Genes: C_RS16320

287. L-arabinose transport via proton antiport (periplasm) (ARBt3ipp)
   L-Arabinose [cytosol] + H+ [periplasm] → L-Arabinose [periplasm] + H+ [cytosol]
   Genes: C_RS09170

288. L-arabinose transport via ABC system (periplasm) (ARBabcpp), EC 3.6.3.17
   L-Arabinose [periplasm] + ATP [cytosol] + H2O [cytosol] → ADP [cytosol] + L-Arabinose [cytosol] + H+ [cytosol] + Phosphate [cytosol]
   Genes: C_RS10955 and araG and C_RS10945

289. Citrate transport out via proton antiport (periplasm) (CITt3pp)
   Citrate [cytosol] + H+ [periplasm] → Citrate [periplasm] + H+ [cytosol]

290. Citrate transport via succinate antiport (periplasm) (CITt7pp)
   Citrate [periplasm] + Succinate [cytosol] → Citrate [cytosol] + Succinate [periplasm]
   Genes: C_RS03260

291. Succinate transport via proton symport (2 H) (periplasm) (SUCCt2_2pp)
   2 H+ [periplasm] + Succinate [periplasm] → 2 H+ [cytosol] + Succinate [cytosol]
   Genes: C_RS20510

292. Succinate transport out via proton antiport (periplasm) (SUCCt3pp)
   H+ [periplasm] + Succinate [cytosol] → H+ [cytosol] + Succinate [periplasm]

293. Succintate transport via proton symport (3 H) (periplasm) (SUCCt2_3pp)
   3 H+ [periplasm] + Succinate [periplasm] → 3 H+ [cytosol] + Succinate [cytosol]
   Genes: C_RS24265 or C_RS24670

294. Succinate:D-tartrate antiporter (periplasm) (SUCTARTtpp)
   Succinate [cytosol] + D-tartrate [periplasm] → Succinate [periplasm] + D-tartrate [cytosol]
   Genes: C_RS24265 Closed in the default model.

295. Tartrate/succinate antiporter (periplasm) (TARTRt7pp)
   Succinate [cytosol] + L-tartrate [periplasm] ⇌ Succinate [periplasm] + L-tartrate [cytosol]
   Genes: C_RS18135

296. Succinate:fumarate antiporter (periplasm) (SUCFUMtpp)
   Fumarate [periplasm] + Succinate [cytosol] → Fumarate [cytosol] + Succinate [periplasm]
   Genes: C_RS24265 or C_RS03305 or C_RS24670 Closed in the default model.

297. Succinate:aspartate antiporter (periplasm) (SUCASPtpp)
   L-Aspartate [periplasm] + Succinate [cytosol] → L-Aspartate [cytosol] + Succinate [periplasm]
   Genes: C_RS24670 or C_RS24265 or C_RS03305 Closed in the default model.

298. Succinate:malate antiporter (periplasm) (SUCMALtpp)
   L-Malate [periplasm] + Succinate [cytosol] → L-Malate [cytosol] + Succinate [periplasm]
   Genes: C_RS24670 or C_RS24265 or C_RS03305 Closed in the default model.

299. L-malate transport out via proton antiport (periplasm) (MALt3pp)
   H+ [periplasm] + L-Malate [cytosol] → H+ [cytosol] + L-Malate [periplasm]

300. Malate transport via proton symport (2 H) (periplasm) (MALt2_2pp)
   2 H+ [periplasm] + L-Malate [periplasm] → 2 H+ [cytosol] + L-Malate [cytosol]
   Genes: C_RS20510

301. Malate transport via proton symport (3 H) (periplasm) (MALt2_3pp)
   3 H+ [periplasm] + L-Malate [periplasm] → 3 H+ [cytosol] + L-Malate [cytosol]
   Genes: C_RS24265 or C_RS24670

302. L-cysteine uptake via ABC system (periplasm) (CYSabcpp), EC 3.6.3.21
   ATP [cytosol] + L-Cysteine [periplasm] + H2O [cytosol] → ADP [cytosol] + L-Cysteine [cytosol] + H+ [cytosol] + Phosphate [cytosol]

303. L-cysteine export via facilitated transport (CYStpp)
   L-Cysteine [cytosol] → L-Cysteine [periplasm]
   Genes: C_RS14730 or C_RS09225

304. L-cysteine export via ABC system (cytoplasm to periplasm) (CYSabc2pp), EC 3.6.3.21
   ATP [cytosol] + L-Cysteine [cytosol] + H2O [cytosol] → ADP [cytosol] + L-Cysteine [periplasm] + H+ [cytosol] + Phosphate [cytosol]
   Genes: C_RS04840 and C_RS04845

305. Lysine/Cadaverine antiporter (periplasm) (CADVtpp)
   1,5-Diaminopentane [cytosol] + H+ [periplasm] + L-Lysine [periplasm] → 1,5-Diaminopentane [periplasm] + H+ [cytosol] + L-Lysine [cytosol]
   Genes: cadB

306. L-lysine transport out via proton antiport (cytoplasm to periplasm) (LYSt3pp)
   H+ [periplasm] + L-Lysine [cytosol] → H+ [cytosol] + L-Lysine [periplasm]
   Genes: C_RS16625

307. L-lysine transport via ABC system (periplasm) (LYSabcpp), EC 3.6.3.21
   ATP [cytosol] + H2O [cytosol] + L-Lysine [periplasm] → ADP [cytosol] + H+ [cytosol] + L-Lysine [cytosol] + Phosphate [cytosol]
   Genes: argT and C_RS13520 and C_RS13515 and C_RS13525

308. L-lysine transport in via proton symport (periplasm) (LYSt2pp)
   H+ [periplasm] + L-Lysine [periplasm] → H+ [cytosol] + L-Lysine [cytosol]
   Genes: C_RS12765

309. D-carnitine outward transport (H+ antiport) (CRNDt2rpp)
   D-Carnitine [periplasm] + H+ [periplasm] ⇌ D-Carnitine [cytosol] + H+ [cytosol]
   Genes: C_RS24200

310. L-carnitine/D-carnitine antiporter (periplasm) (CRNt8pp)
   D-Carnitine [cytosol] + L-Carnitine [periplasm] → D-Carnitine [periplasm] + L-Carnitine [cytosol]
   Genes: C_RS00230

311. D-carnitine transport via ABC system (periplasm) (CRNDabcpp)
   ATP [cytosol] + D-Carnitine [periplasm] + H2O [cytosol] → ADP [cytosol] + D-Carnitine [cytosol] + H+ [cytosol] + Phosphate [cytosol]
   Genes: C_RS15350 and C_RS15355 and C_RS15360

312. Formate transport via diffusion (cytoplasm to periplasm) (FORtppi)
   Formate [cytosol] → Formate [periplasm]
   Genes: C_RS04915

313. Formate transport via proton symport (uptake only, periplasm) (FORt2pp)
   Formate [periplasm] + H+ [periplasm] → Formate [cytosol] + H+ [cytosol]
   Genes: C_RS04915

314. Glutathione export via ABC system (cytoplasm to periplasm) (GTHRDabc2pp)
   ATP [cytosol] + Reduced glutathione [cytosol] + H2O [cytosol] → ADP [cytosol] + Reduced glutathione [periplasm] + H+ [cytosol] + Phosphate [cytosol]
   Genes: C_RS04840 and C_RS04845

315. Reduced glutathione via ABC system (periplasm) (GTHRDabcpp)
   ATP [cytosol] + Reduced glutathione [periplasm] + H2O [cytosol] → ADP [cytosol] + Reduced glutathione [cytosol] + H+ [cytosol] + Phosphate [cytosol]
   Genes: C_RS04320 and C_RS04325 and C_RS04330 and C_RS04335

316. Lactose transport via proton symport (periplasm) (LCTStpp)
   H+ [periplasm] + Lactose [periplasm] ⇌ H+ [cytosol] + Lactose [cytosol]
   Genes: lacY

317. Lactose transport via proton aniport (periplasm) (LCTSt3ipp)
   H+ [periplasm] + Lactose [cytosol] → H+ [cytosol] + Lactose [periplasm]
   Genes: C_RS12830 or C_RS09170

318. Spermidine transport via ABC system (periplasm) (SPMDabcpp), EC 3.6.3.31
   ATP [cytosol] + H2O [cytosol] + Spermidine [periplasm] → ADP [cytosol] + H+ [cytosol] + Phosphate [cytosol] + Spermidine [cytosol]
   Genes: (C_RS06915 and C_RS06910 and C_RS06555 and C_RS06550) or (C_RS08750 and C_RS08755 and C_RS08760 and C_RS08765)

319. Spermidine transport out via proton antiport (periplasm) (SPMDt3pp)
   H+ [periplasm] + Spermidine [cytosol] → H+ [cytosol] + Spermidine [periplasm]
   Genes: C_RS09385 and C_RS09390

320. L-threonine transport via ABC system (periplasm) (THRabcpp)
   ATP [cytosol] + H2O [cytosol] + L-Threonine [periplasm] → ADP [cytosol] + H+ [cytosol] + Phosphate [cytosol] + L-Threonine [cytosol]
   Genes: livF and C_RS20090 and C_RS20100 and C_RS20120 and C_RS20095

321. L-threonine reversible transport via proton symport (periplasm) (THRt2rpp)
   H+ [periplasm] + L-Threonine [periplasm] ⇌ H+ [cytosol] + L-Threonine [cytosol]
   Genes: C_RS18385

322. L-threonine efflux transport via proton antiport (periplasm) (THRt2pp)
   H+ [periplasm] + L-Threonine [cytosol] → H+ [cytosol] + L-Threonine [periplasm]
   Genes: rhtA or C_RS22420

323. L-threonine  via sodium symport (periplasm) (THRt4pp)
   Sodium [periplasm] + L-Threonine [periplasm] → Sodium [cytosol] + L-Threonine [cytosol]
   Genes: C_RS18265

324. D-arabinose transport via ABC system (periplasm) (DARBabcpp)
   D Arabinose [periplasm] + ATP [cytosol] + H2O [cytosol] → ADP [cytosol] + D Arabinose [cytosol] + H+ [cytosol] + Phosphate [cytosol]
   Genes: C_RS10955 and araG and C_RS10945

325. D-arabinose transport via proton symport (periplasm) (DARBt2rpp)
   D Arabinose [periplasm] + H+ [periplasm] ⇌ D Arabinose [cytosol] + H+ [cytosol]
   Genes: C_RS16320

326. D-arabinose transport via proton antiport (periplasm) (DARBt3ipp)
   D Arabinose [cytosol] + H+ [periplasm] → D Arabinose [periplasm] + H+ [cytosol]
   Genes: C_RS09170